Mir26a-2 (MGI:MGI:3619045)
GO-CAM causal activity model. Organism: Mus musculus.

Annotated activities:
- Mir26a-2 acts causally upstream of or within negative regulation of G1/S transition of mitotic cell cycle [direct assay: PMID 22210897]
- Mir26a-2 acts causally upstream of or within miRNA-mediated post-transcriptional gene silencing (input Ccne1) [direct assay: PMID 22210897]
- Mir26a-2 acts causally upstream of or within miRNA-mediated post-transcriptional gene silencing (input Cdk6) [direct assay: PMID 22210897]
- Mir26a-2 acts causally upstream of or within long-term synaptic potentiation [expression pattern: PMID 25858512]
- Mir26a-2 acts causally upstream of or within cellular response to lipopolysaccharide [direct assay: PMID 18762567]
- Mir26a-2 acts causally upstream of or within embryo implantation [direct assay: PMID 18556655]
- Mir26a-2 acts causally upstream of or within response to bacterium [expression pattern: PMID 24205035]
- Mir26a-2 acts causally upstream of or within response to wounding [expression pattern: PMID 24205035]
- Mir26a-2 acts causally upstream of or within negative regulation of protein phosphorylation (input Rb1) [direct assay: PMID 22210897]
- Mir26a-2 acts causally upstream of or within cellular response to mechanical stimulus [direct assay: PMID 25959411]
Other statements:
- Mir26a-2 (located in extracellular exosome) [direct assay: PMID 24205035]
- Mir26a-2 (part of RISC complex) [direct assay: PMID 24205035]